Reaction: orotate (MNXM235) + menadiol (MNXM3658) = menadione (MNXM2397) + (S)-dihydroorotate (MNXM252)
Mass and charge balanced.
Compounds:
- orotate (MNXM235; chebi:30839), C5H3N2O4, charge -1, SMILES O=C1C=C(C(=O)[O-])NC(=O)N1
- menadiol (MNXM3658; chebi:6746), C11H10O2, charge 0, SMILES CC1=CC(O)=C2C=CC=CC2=C1O
- menadione (MNXM2397; chebi:28869), C11H8O2, charge 0, SMILES CC1=CC(=O)C2=CC=CC=C2C1=O
- (S)-dihydroorotate (MNXM252; chebi:30864), C5H5N2O4, charge -1, SMILES O=C1C[C@@H](C(=O)[O-])NC(=O)N1

The same reaction in each source database:
- SABIO-RK: L-Dihydroorotate + Menadione = Orotate + Menadiol

Names: dihydroorotate dehydrogenase (quinone); dihydroorotate oxidase (fumarate)
EC numbers: 1.3.5.2 (dihydroorotate dehydrogenase (quinone)); 1.3.98.1 (dihydroorotate oxidase (fumarate))
Source identifiers: SABIO-RK 10097
MetaNetX MNXR129438
